GcvA regulon
Shewanella sediminis HAW-EB3, RegPrecise 3

Biological process: Glycine metabolism
Effector: Glycine
Regulator family: LysR
Regulator locus tag: Ssed_3322
Regulog: GcvA - Shewanellaceae
Regulator type: Transcription factor
Regulation mode: activator (repressor)
Size: 10 genes in 6 operons
Method: comparative genomics reconstruction; positions are relative to the first gene's start codon

Regulated operons:
Operon SO3342
  Site: ATTAAAATATCTAAT at -97 (score 5.1)
  SO3342 (Ssed_1246): putative membrane protein
Operon SO2753
  Site: ATTAGTTTTTCTTAT at -278 (score 5.2)
  SO2753 (Ssed_1852): Prolyl endopeptidase (EC 3.4.21.26)
Operon sdaA
  Site: ATTAAAAAATCTCAT at -187 (score 4.8)
  sdaA (Ssed_2838): L-serine dehydratase 1 (EC 4.3.1.17)
Operon gcvT-gcvH-gcvP
  Site: ATGAGAAAAAGTAAT at -213 (score 4.8)
  gcvT (Ssed_3675): Aminomethyltransferase (glycine cleavage system T protein) (EC 2.1.2.10)
  gcvH (Ssed_3674): Glycine cleavage system H protein
  gcvP (Ssed_3673): Glycine dehydrogenase [decarboxylating] (glycine cleavage system P protein) (EC 1.4.4.2)
Operon gcvA-SO1534
  Site: ATTAGAAAAACTAAT at -38 (score 5.6)
  gcvA (Ssed_3322): Glycine cleavage system transcriptional activator GcvA
  SO1534 (Ssed_3321): Predicted hydrolase of the alpha/beta-hydrolase fold
Operon kbl-tdh
  Site: ATTAGTTTTATTCAT at -148 (score 4.7)
  kbl (Ssed_0101): 2-amino-3-ketobutyrate coenzyme A ligase (EC 2.3.1.29)
  tdh (Ssed_0100): L-threonine 3-dehydrogenase (EC 1.1.1.103)
